MNXR153057: 1-(5-phospho-D-ribosyl)-ATP:diphosphate phospho-alpha-D-ribosyl-transferase

Reaction: 5-phospho-alpha-D-ribose 1-diphosphate (MNXM1104453) + ATP (MNXM3) = diphosphate (MNXM11) + 1-(5-phospho-beta-D-ribosyl)-ATP (MNXM1371119)
Mass and charge balanced.
Compounds:
- 5-phospho-alpha-D-ribose 1-diphosphate (MNXM1104453; chebi:58017), C5H8O14P3, charge -5, SMILES O=P([O-])([O-])OC[C@H]1O[C@H](OP(=O)([O-])OP(=O)([O-])[O-])[C@H](O)[C@@H]1O
- ATP (MNXM3; chebi:30616), C10H12N5O13P3, charge -4, SMILES NC1=NC=NC2=C1N=CN2[C@@H]1O[C@H](COP(=O)([O-])OP(=O)([O-])OP(=O)([O-])[O-])[C@@H](O)[C@H]1O
- diphosphate (MNXM11; chebi:33019), HO7P2, charge -3, SMILES [H]OP(=O)([O-])OP(=O)([O-])[O-]
- 1-(5-phospho-beta-D-ribosyl)-ATP (MNXM1371119; chebi:73183), C15H19N5O20P4, charge -6, SMILES N=C1C2=C(N=CN1[C@@H]1O[C@H](COP(=O)([O-])[O-])[C@@H](O)[C@H]1O)N([C@@H]1O[C@H](COP(=O)([O-])OP(=O)([O-])OP(=O)([O-])[O-])[C@@H](O)[C@H]1O)C=N2
EC numbers: 2.4.2.17 (ATP phosphoribosyltransferase)

The same reaction in each source database:
- KEGG R01071 (1-(5-phospho-D-ribosyl)-ATP:diphosphate phospho-alpha-D-ribosyl-transferase): 1-(5-Phospho-D-ribosyl)-ATP + Diphosphate <=> ATP + 5-Phospho-alpha-D-ribose 1-diphosphate
- MetaCyc ATPPHOSPHORIBOSYLTRANS-RXN: 1-(5-phospho-beta-D-ribosyl)-ATP + diphosphate <=> ATP + 5-phospho-alpha-D-ribose 1-diphosphate
- Rhea 18473: 1-(5-phospho-beta-D-ribosyl)-ATP + diphosphate = 5-phospho-alpha-D-ribose 1-diphosphate + ATP
- ModelSEED rxn00789 (1-(5-phospho-D-ribosyl)-ATP:diphosphate phospho-alpha-D-ribosyl-transferase; 1-(5-Phospho-D-ribosyl)-ATP:pyrophosphate phosphoribosyl-transferase; 1-(5-phospho-D-ribosyl)-ATP:pyrophosphate; ATP phosphoribosyltransferase; ATP phosphoribosyltransferase reversible; R01071; adenosine triphosphate phosphoribosyltransferase; phospho-alpha-D-ribosyl-transferase; phosphoribosyl ATP synthetase; phosphoribosyl ATP:pyrophosphate phosphoribosyltransferase; phosphoribosyl-ATP pyrophosphorylase; phosphoribosyl-ATP:pyrophosphate-phosphoribosyl phosphotransferase; phosphoribosyladenosine triphosphate pyrophosphorylase; phosphoribosyladenosine triphosphate synthetase; phosphoribosyladenosine triphosphate:pyrophosphate phosphoribosyltransferase): PPi + H+ + Phosphoribosyl-ATP = ATP + PRPP
- ModelSEED rxn19213 (phosphoribosyladenosine triphosphate:pyrophosphate phosphoribosyltransferase; 1-(5-Phospho-D-ribosyl)-ATP:pyrophosphate phosphoribosyl-transferase; 1-(5-phospho-D-ribosyl)-ATP:diphosphate phospho-alpha-D-ribosyl-transferase; 1-(5-phospho-D-ribosyl)-ATP:pyrophosphate; ATP phosphoribosyltransferase; ATP phosphoribosyltransferase reversible; ATPPHOSPHORIBOSYLTRANS-RXN.d; adenosine triphosphate phosphoribosyltransferase; phospho-alpha-D-ribosyl-transferase; phosphoribosyl ATP synthetase; phosphoribosyl ATP:pyrophosphate phosphoribosyltransferase; phosphoribosyl-ATP pyrophosphorylase; phosphoribosyl-ATP:pyrophosphate-phosphoribosyl phosphotransferase; phosphoribosyladenosine triphosphate pyrophosphorylase; phosphoribosyladenosine triphosphate synthetase): PPi + H+ + Phosphoribosyl-ATP = ATP + PRPP
